Text mining of the figure suggests these Homo sapiens genes: INS, INSR, IGF1R, INSRR, SLC2A2, CACNA1E, IRS2, IRS1, PRKCE, SOCS2, SOCS4, SOCS6, MAPK8, MAPK9, MAPK10

Caption: Schematic diagram of the microRNA-mRNA interaction networks in pancreatic islets. The networks are built based on the KEGG pathway map: T2DM pathway (KEGG hsa04930) (A); adipocytokine pathway (KEGG hsa04920) (B); and insulin signaling pathway (KEGG hsa04910) (C). The genes are indicated by circles and miRNAs by squares. For detailed descriptions of node shape, edge size, edge color and arrow shapes see inserted legend under (A). The predicted miRNA-mRNA interactions are indicated by light blue lines, and the thick blue lines indicate validated miRNA-mRNA interactions. Interactions denoted in KEGG pathways were presented as black solid or dotted lines indicating direct or indirect interactions, respectively. The identity of genes and miRNAs involved in the process are listed, and the colors indicate the expression level changes in T2DM islets compared to the control; red indicates a higher level in patients; and green represents lower levels compared to the control.
Paper: A Systematic Study of Dysregulated MicroRNA in Type 2 Diabetes Mellitus. Yuqing He, et al. Int J Mol Sci. 2017 Mar;18(3):456. PMC5372489, F2a
Pathway figure: Systematic Study of Dysregulated MicroRNA in Type 2 Diabetes Mellitus
